5-Oxoavermectin ''1b'' aglycone (cpd08759) in ModelSEED biochemistry

formula C33H44O8, charge 0, mass 568.0; SMILES CC1=C[C@H]2C(=O)O[C@H]3C[C@@H](C/C=C(\C)[C@@H](O)[C@@H](C)/C=C/C=C4\CO[C@H](C1=O)[C@@]42O)O[C@@]1(C=C[C@H](C)[C@@H](C(C)C)O1)C3; InChIKey BEEFSSUBEICEFL-AWCHRDHNSA-N

KEGG C11962

Formed in:
- NADPH + O2 + 6,8a-Seco-6,8a-deoxy-5-oxoavermectin ''1b'' aglycone => H2O + NADP + H+ + 5-Oxoavermectin ''1b'' aglycone (rxn04331, EC 1.14.-.-)
Consumed in:
- NADPH + H+ + 5-Oxoavermectin ''1b'' aglycone <=> NADP + Avermectin B1b aglycone (rxn04336)